Compound: [Protein]-(S)-2-amino-6-oxohexanoate
KEGG compound C03531

[Properties]
Formula: C7H10N2O3R2

[Reactions]
Protein lysine + H2O + Oxygen <=> [Protein]-(S)-2-amino-6-oxohexanoate + Ammonia + Hydrogen peroxide (R04239, EC 1.4.3.13)
8-Amino-7-oxononanoate + Protein lysine + CO2 <=> 8-Amino-7-(carboxyamino)nonanoate + [Protein]-(S)-2-amino-6-oxohexanoate (R12935, EC 2.6.1.121)
(8S)-8-Amino-7-oxononanoate + Protein lysine + CO2 <=> (7R,8S)-8-Amino-7-(carboxyamino)nonanoate + [Protein]-(S)-2-amino-6-oxohexanoate (R12948, EC 2.6.1.121)
[Protein]-N6-[(2S,3R)-2-amino-8-carboxyoctan-3-yl]-L-lysine + CO2 + H2O + NADP+ <=> (7R,8S)-8-Amino-7-(carboxyamino)nonanoate + [Protein]-(S)-2-amino-6-oxohexanoate + NADPH + H+ (R12950, EC 2.6.1.121)
[Protein]-N6-[(2S,3R)-2-amino-8-carboxyoctan-3-yl]-L-lysine + CO2 + H2O + NAD+ <=> (7R,8S)-8-Amino-7-(carboxyamino)nonanoate + [Protein]-(S)-2-amino-6-oxohexanoate + NADH + H+ (R12953, EC 2.6.1.121)

[Comment]
Generic compound in reaction hierarchy

[Cross-references]
PubChem: 6338
ChEBI: 15839
